Organism: Homo sapiens

Regulation collected from pathway and interaction resources:
ATM (Serine-protein kinase ATM) acts on [this gene product] [SPIKE; PMID 17525332]
USP45 (Ubiquitin carboxyl-terminal hydrolase 45) activates [this gene product] [SIGNOR; PMID 30258100]
Signalling regulators without a cited paper, each acts on [this gene product]: CDK2 [HPRD, PhosphoSite, iPTMnet]
AR (Androgen receptor) regulates transcription of [this gene product] [HTRIdb; PMID 20610535]
Phosphorylation at Ser513 by CDK2 [HPRD, PhosphoSite]
Phosphorylation at Ser515 by CDK2 [PhosphoSite]
Binding partners, no direction known: CA8 [HINT, IntAct; PMID 25910212, 25416956]; CEP126 [HPRD, SPIKE; PMID 16169070, 17145710]; GPS2 [HPRD, SPIKE; PMID 16169070, 17145710]; USP15 [HINT, IntAct; PMID 33961781, 25416956]

Intercellular roles and location: intracellular

Target: SPDL1
Identifier: Q96EA4
Protein name: Protein Spindly